MNXR188551: Nucleoside triphosphate tripolyhydrolase

Reaction: guanosine (MNXM1103400) + H(+) (MNXM1) + triphosphate (MNXM332) = GTP (MNXM1103553) + H2O (WATER)
Mass and charge balanced.
Compounds:
- guanosine (MNXM1103400; chebi:16750), C10H13N5O5, charge 0, SMILES NC1=NC2=C(N=CN2[C@@H]2O[C@H](CO)[C@@H](O)[C@H]2O)C(=O)N1
- H(+) (MNXM1; mnx:PROTON), H, charge 1, SMILES [H+]
- triphosphate (MNXM332; chebi:18036), O10P3, charge -5, SMILES O=P([O-])([O-])OP(=O)([O-])OP(=O)([O-])[O-]
- GTP (MNXM1103553; chebi:37565), C10H12N5O14P3, charge -4, SMILES NC1=NC2=C(N=CN2[C@@H]2O[C@H](COP(=O)([O-])OP(=O)([O-])OP(=O)([O-])[O-])[C@@H](O)[C@H]2O)C(=O)N1
- H2O (WATER; mnx:WATER), H2O, charge 0, SMILES [H]O[H]
EC numbers: 3.1.5.1 (dGTPase)

The same reaction in each source database:
- BiGG NTPTP2 (Nucleoside triphosphate tripolyhydrolase): Guanosine + Inorganic triphosphate = GTP C10H12N5O14P3 + H2O H2O
- Rhea 30559: GTP + H2O = triphosphate + guanosine + H(+)
- ModelSEED rxn09016 (Nucleoside triphosphate tripolyhydrolase; NTPTP2): H2O + GTP = H+ + Guanosine + Triphosphate
